G-protein coupled bile acid receptor 1 (gene GPBAR1, UniProt Q8TDU6, HMDBP08128, locus 2q35); also called BG37, G-protein coupled receptor GPCR19, M-BAR, Membrane-type receptor for bile acids, hBG37, hGPCR19

Organism: Homo sapiens
Location: Cell membrane; Multi-pass membrane protein
General function: Involved in G-protein coupled receptor protein signaling pathway
Specific function: Receptor for bile acid. Bile acid-binding induces its internalization, activation of extracellular signal-regulated kinase and intracellular cAMP production. May be involved in the suppression of macrophage functions by bile acids
Domains: 7tm_1 (PF00001)

Associated metabolites
Cyclic AMP; Bile acid

Gene Ontology
Component: cell part; integral to membrane; intrinsic to membrane; membrane part
Process: cell surface receptor linked signaling pathway; signaling; signaling pathway; g-protein coupled receptor protein signaling pathway

References
PMID 15489334, PMID 12044878, PMID 12419312, PMID 12524422